Failure in vascular repair mechanisms, Unresolved blood loss (hemorrhage) leads to Blood loss and development of anemia, Impaired oxygen delivery and nutrient delivery to tissue, impaired carbon dioxide and waste product removal
Key event relationship 1169, AOP-Wiki
Upstream event: Failure in vascular repair mechanisms, Unresolved blood loss (hemorrhage)
Downstream event: Blood loss and development of anemia, Impaired oxygen delivery and nutrient delivery to tissue, impaired carbon dioxide and waste product removal

Part of:
- Anticoagulant rodenticide inhibition of vitamin K epoxide reductase resulting coagulopathy and hemorrhage (AOP 187)